Anguibactin biosynthesis: steps and enzymes across species

Class: Siderophore biosynthesis. Curated in 2 organisms.

Members:
- Anguibactin system regulator, 2 proteins
- Probable anguibactin biosynthesis thioesterase AngT (EC 3.1.2.-), 2 proteins
- Histidine decarboxylase (EC 4.1.1.22), 1 protein: L-histidine + H(+) = histamine + CO2
